Pathway figure: Key regulators modulated by an E.A./CDDP combination in breast cancer cells
Paper: A New Highlight of Ephedra alata Decne Properties as Potential Adjuvant in Combination with Cisplatin to Induce Cell Death of 4T1 Breast Cancer Cells In Vitro and In Vivo. Fairouz Sioud, et al. Cells. 2020 Feb;9(2):362. PMC7072491, F8

Caption: Key regulators modulated by an E.A./CDDP combination in breast cancer cells. E.A./CDDP acts on the intrinsic pathway of apoptosis by decreasing the expression of BCL-2 and BCL-xL anti-apoptotic proteins and by increasing the expression of Bax and Bak proteins. The relocalization of Bax into mitochondria would allow the release in the cytosol of pro-apoptotic molecules contained in the mitochondrial intermembrane space, allowing then the activation of the procaspase-9 in caspase-9, which, once activated, will turn on caspase-3. Also this E.A./CDDP combination is able to activate capsase-8, one of the apoptotic markers of the extrinsic pathway allowing both the cleavage of the Bid protein, where Bid truncate will proceed to activate the mitochondrial pathway and the cleavage of procaspase-3 into active caspase-3, which will target the cleavage of PARP and then lead to cell death (FADD: Fas-Associated protein with Death Domain).
